methionine gamma-lyase
EC 4.4.1.11
Class: Lyases > Carbon-sulfur lyases > Carbon-sulfur lyases (only sub-subclass identified to date)
Systematic name: L-methionine methanethiol-lyase (deaminating; 2-oxobutanoate-forming)
Also called: L-methioninase; methionine lyase; methioninase; methionine dethiomethylase; L-methionine gamma-lyase; L-methionine methanethiol-lyase (deaminating)

Reaction:
  L-methionine + H2O = methanethiol + NH3 + 2-oxobutanoate (overall reaction)
  (1a) L-methionine = methanethiol + 2-aminobut-2-enoate
  (1b) 2-aminobut-2-enoate = 2-iminobutanoate (spontaneous)
  (1c) 2-iminobutanoate + H2O = 2-oxobutanoate + NH3 (spontaneous)

Reactions in KEGG:
  L-Selenomethionine + H2O <=> Methaneselenol + Ammonia + 2-Oxobutanoate (R04770)
  L-Methionine + H2O <=> Methanethiol + Ammonia + 2-Oxobutanoate (R00654)
  L-Methionine <=> Methanethiol + 2-Aminobut-2-enoate (R08635)

Substrates:
  L-methionine; H2O; 2-aminobut-2-enoate; 2-iminobutanoate

Products:
  methanethiol; NH3; 2-oxobutanoate; 2-aminobut-2-enoate; 2-iminobutanoate

Pathways:
  Cysteine and methionine metabolism (map00270)
  Selenocompound metabolism (map00450)
  Metabolic pathways (map01100)

Comment:
  A pyridoxal-phosphate protein. The enzyme cleaves a carbon-sulfur bond, releasing methanethiol and an unstable enamine product that tautomerizes to an imine form, which undergoes a hydrolytic deamination to form 2-oxobutanoate and ammonia. The latter reaction, which can occur spontaneously, can also be catalysed by EC 3.5.99.10, 2-iminobutanoate/2-iminopropanoate deaminase. The enzyme is involved in L-methionine catabolism.

Orthologs:
  methionine-gamma-lyase (K01761): Arabidopsis MGL

History:
  EC 4.4.1.11 created 1976

References:
  Kreis W and Hession C. Isolation and purification of L-methionine-alpha-deamino-gamma-mercaptomethane-lyase (L-methioninase) from Clostridium sporogenes. Cancer Res 33:1862-5 (1973) PMID:4720797
